Reaction: 4-imidazolone-5-propanoate amidohydrolase
KEGG reaction R02288

Equation
4-Imidazolone-5-propanoate + H2O <=> N-Formimino-L-glutamate

Compounds
* H2O (C00001, H2O)
* N-Formimino-L-glutamate (C00439, C6H10N2O4)
* 4-Imidazolone-5-propanoate (C03680, C6H8N2O3)

Substrate-product pairs
* N-Formimino-L-glutamate / 4-Imidazolone-5-propanoate (RC00683)

Pathways
* Histidine metabolism (map00340)
* Metabolic pathways (map01100)

Modules
* Histidine degradation, histidine => N-formiminoglutamate => glutamate (M00045)

Enzymes
* imidazolonepropionase (EC 3.5.2.7)

Orthologs
* imidazolonepropionase (hutI, AMDHD1, K01468): human AMDHD1

Cross-references
* RHEA: 23663
